Relations of Homo sapiens NEFH in PhosphoSitePlus, through Pathway Commons

NEFH has its phosphorylation controlled by GSK3B [PMID 18510355, 19530163, 24275569].